Type: protein
Organism: Homo sapiens

Curated causal relations that act on it:
1. TSC22D1 (TSC22 domain family protein 1) increases the expression of [this protein] by transcriptional regulation.
  Evidence (PMID 9022669; Rattus norvegicus): TSC-22 significantly enhanced CNP promoter activity in GH3 cells.

Regulated entity: NPPC
Identifier: P23582
Protein name: C-type natriuretic peptide